# MAPK

Organism: Rattus norvegicus
Source: iPTMnet
Note: the organism is that of the substrates

Substrates (phosphorylation sites) (2):
- Pparg (peroxisome proliferator-activated receptor gamma): S112 (UniProt); PMID 9030579
- Prdx6 (peroxiredoxin 6): T177 (UniProt); PMID 19140803
